Pathway: tetrahydrofolate interconversion
Organism: Clostridium botulinum (strain Alaska E43 / Type E3)

Class: One-carbon metabolism

Member: Formate--tetrahydrofolate ligase, gene fhs (CLH_0166), UniProt B2UXU5, EC 6.3.4.3
  (6S)-5,6,7,8-tetrahydrofolate + formate + ATP = (6R)-10-formyltetrahydrofolate + ADP + phosphate [RHEA:20221]
  Evidence for the pathway: by sequence model
Member: Bifunctional protein FolD, gene folD (CLH_2170), UniProt B2V4R7, EC 1.5.1.5, 3.5.4.9
  (6R)-5,10-methylene-5,6,7,8-tetrahydrofolate + NADP(+) = (6R)-5,10-methenyltetrahydrofolate + NADPH [RHEA:22812]
  (6R)-5,10-methenyltetrahydrofolate + H2O = (6R)-10-formyltetrahydrofolate + H(+) [RHEA:23700]
  Evidence for the pathway: by sequence model
Member: Serine hydroxymethyltransferase, gene glyA (CLH_1018), UniProt B2V398, EC 2.1.2.1
  (6R)-5,10-methylene-5,6,7,8-tetrahydrofolate + glycine + H2O = (6S)-5,6,7,8-tetrahydrofolate + L-serine [RHEA:15481]
  Cofactors: pyridoxal 5'-phosphate
  Location: Cytoplasm
  Evidence for the pathway: by sequence model
